D-galactose 6-phosphate degradation in Staphylococcus aureus (strain USA300 / TCH1516)

Class: Carbohydrate metabolism

Sub-pathway: D-tagatose 6-phosphate from D-galactose 6-phosphate
Step 1 of 1: Galactose-6-phosphate isomerase subunit LacA, gene lacA (USA300HOU_2188), UniProt A8Z305, EC 5.3.1.26
  aldehydo-D-galactose 6-phosphate = keto-D-tagatose 6-phosphate [RHEA:13033]
  Evidence for the pathway: by sequence model
Step 1 of 1: Galactose-6-phosphate isomerase subunit LacB, gene lacB (USA300HOU_2187), UniProt A8YYG1, EC 5.3.1.26
  aldehydo-D-galactose 6-phosphate = keto-D-tagatose 6-phosphate [RHEA:13033]
  Evidence for the pathway: by sequence model
